# efna2, ephrin-A2a (Danio rerio)

Lipid-related gene in the LIPID MAPS Proteome Database (LMP011461). Gene ID 30218. UniProt P79727.

Synonyms: elf1; EPLG6; LERK6; efna2; ZfEphL3; tklelf1; id:ibd3534
GO component: membrane (IEA)
Domains: Cupredoxin; Ephrin; Ephrin_CS